Yeast MAPK signaling pathways are associated to hypersensitivity to cell wall stress conditions
Genomic profiling of fungal cell wall-interfering compounds: identification of a common gene signature. Raúl García, et al. BMC Genomics. 2015;16(1):683. PMC4560923, Fig. 2

Yeast MAPK signaling pathways are associated to hypersensitivity to cell wall stress conditions. MAPK pathway elements whose deletion causes hypersensitivity to CR, ZYM or CAS are labeled in red, blue or green, respectively

Automatic matches of the figure's words to Homo sapiens gene names (unchecked): MID2, ST3, ST2, CDC42, FAR1
